amfonelic acid
Mus musculus, Comparative Toxicogenomics Database, MeSH C006486

Interactions in context:
- SLC18A2 protein affects the susceptibility to amfonelic acid (PMID 12716422)
